Possible Homo sapiens genes, matched automatically to the figure's text: VCL, ANXA1, VASP, GSN, MPO, ACTB, S100A8, YY1, HSPD1, TCF4, PNP, STIM2, CS, FLNA, ANXA2, THBS1, CDK4, GRB2, GSTP1, HBB

Caption: SNO profile of inflammation and immune responses network in Chagas disease. As in Figure , PBMC SNO proteome of ChD clinically asymptomatic (ChD CA, n = 25) and ChD clinically symptomatic (ChD CS, n = 28) patients and of normal healthy controls (NH, n = 30) was developed as described in section Materials and Methods. The RoR values for protein spots that were differentially SNO-modified (normalized to change in protein abundance) at p-value of <0.05 were uploaded in the ingenuity Pathway Analysis (IPA) software, and proteins that changed in RoR at fold change: |≥ 1.2| were included in biological modeling by IPA. Shown are molecules that are predicted to be associated with proliferation and recruitment of immune cells and fibroblasts and that were significantly changed in RoR values in (A) ChD CA patients vs. NH controls, (B) ChD CS patients vs. NH controls, and (C) ChD CS vs. ChD CA patients. In the networks, the intensity of red and green colors show the extent of decrease and increase in protein SNO modification, respectively. Brownish orange node/lines and blue node/lines show predicted activation and inhibition, respectively, of a pathway. Gray and yellow lines are used when the putative effect is not completely understood.
Paper: Potential Utility of Protein Targets of Cysteine-S-Nitrosylation in Identifying Clinical Disease Status in Human Chagas Disease. Maria Paola Zago, et al. Front Microbiol. 2018;9:3320. PMC6340995, Figure 8
Pathway figure: SNO profile of inflammation and immune responses network in Chagas disease
